sodium arsenite
organism not stated, Comparative Toxicogenomics Database, MeSH C017947

Sodium arsenite results in increased expression of mRNA:
- AS3MT, ERCC3, ERCC4, ERCC6, RAD50, XPC (PMID 30430156)
- HMOX1, NQO1 (PMID 21861350)
- FOS (PMID 3412774)

Sodium arsenite affects the localization of protein:
- CEBPB (PMID 23221991)
- NR4A2 (PMID 23283970)

Sodium arsenite affects the susceptibility to protein:
- IFNG, TNF (PMID 7743356)

Sodium arsenite results in increased expression of:
- HMOX1 (PMID 9837857)

Sodium arsenite results in decreased susceptibility to protein:
- IL1B (PMID 8572246)

Interactions in context:
- ABCC1 protein results in increased export of sodium arsenite (PMID 17003472)
- [sodium arsenite co-treated with Calcimycin co-treated with Arachidonic Acid] results in increased activity of ALOX5 protein (PMID 11698504)
- [sodium arsenite co-treated with 7,8-Dihydro-7,8-dihydroxybenzo(a)pyrene 9,10-oxide] results in decreased expression of AS3MT mRNA (PMID 30430156)
- CARM1 protein inhibits the reaction [sodium arsenite inhibits the reaction [Dexamethasone results in increased expression of SGK1 mRNA]] (PMID 19707557)
- sodium arsenite inhibits the reaction [CARM1 protein binds to NCOA2 protein] (PMID 19707557)
- sodium arsenite inhibits the reaction [CARM1 protein binds to SGK1 promoter] (PMID 19707557)
- sodium arsenite inhibits the reaction [[TNF protein co-treated with IFNB1 protein co-treated with IL1B protein] results in increased expression of CXCL8 protein] (PMID 17224793)
- IGF1 protein inhibits the reaction [sodium arsenite affects the localization of CYCS protein] (PMID 23219847)
- [sodium arsenite co-treated with 7,8-Dihydro-7,8-dihydroxybenzo(a)pyrene 9,10-oxide] results in decreased expression of ERCC3 mRNA (PMID 30430156)
- [sodium arsenite co-treated with 7,8-Dihydro-7,8-dihydroxybenzo(a)pyrene 9,10-oxide] results in decreased expression of ERCC4 mRNA (PMID 30430156)
- [sodium arsenite co-treated with 7,8-Dihydro-7,8-dihydroxybenzo(a)pyrene 9,10-oxide] results in decreased expression of ERCC6 mRNA (PMID 30430156)
- IGF1 protein inhibits the reaction [sodium arsenite results in increased expression of HMOX1 protein] (PMID 23219847)
- sodium arsenite inhibits the reaction [[TNF protein co-treated with IFNB1 protein co-treated with IL1B protein] results in increased chemical synthesis of Nitric Oxide] (PMID 17224793)
- sodium arsenite inhibits the reaction [[TNF protein co-treated with IFNB1 protein co-treated with IL1B protein] results in increased expression of IL6 protein] (PMID 17224793)
- sodium arsenite inhibits the reaction [[TNF protein co-treated with IFNB1 protein co-treated with IL1B protein] results in increased expression of NOS2 mRNA] (PMID 17224793)
- IGF1 protein results in decreased susceptibility to sodium arsenite (PMID 23219847)
- sodium arsenite inhibits the reaction [IL1B protein results in increased expression of NOS2 mRNA] (PMID 8572246)
- Acetylcysteine inhibits the reaction [sodium arsenite affects the localization of NR4A2 protein] (PMID 23283970)
- [sodium arsenite co-treated with 7,8-Dihydro-7,8-dihydroxybenzo(a)pyrene 9,10-oxide] results in decreased expression of RAD50 mRNA (PMID 30430156)
- sodium arsenite inhibits the reaction [Dexamethasone results in increased expression of SGK1 mRNA] (PMID 19707557)
- [sodium arsenite co-treated with 7,8-Dihydro-7,8-dihydroxybenzo(a)pyrene 9,10-oxide] results in decreased expression of XPC mRNA (PMID 30430156)
- [sodium arsenite results in increased abundance of arsenite] inhibits the reaction [Zinc binds to ZRANB2 protein modified form] (PMID 32274925)
- [sodium arsenite results in increased abundance of arsenite] which binds to and affects the folding of ZRANB2 protein modified form (PMID 32274925)
- Zinc inhibits the reaction [[sodium arsenite results in increased abundance of arsenite] which binds to ZRANB2 protein modified form] (PMID 32274925)
- Zinc promotes the reaction [[sodium arsenite results in increased abundance of arsenite] which affects the folding of ZRANB2 protein modified form] (PMID 32274925)

Effects on cell and tissue processes:
- 7,8-Dihydro-7,8-dihydroxybenzo(a)pyrene 9,10-oxide promotes the reaction [sodium arsenite results in increased cellular response to DNA damage stimulus], in Skin, Cell Line, Tumor (PMID 30430156)
- sodium arsenite promotes the reaction [7,8-Dihydro-7,8-dihydroxybenzo(a)pyrene 9,10-oxide results in increased cellular response to DNA damage stimulus], in Skin, Cell Line, Tumor (PMID 30430156)
- sodium arsenite results in increased cellular response to DNA damage stimulus, in Skin, Cell Line, Tumor (PMID 30430156)
- sodium arsenite affects negative regulation of NF-kappaB transcription factor activity (PMID 15453632)
- sodium arsenite affects negative regulation of nitric oxide biosynthetic process (PMID 15453632)
- sodium arsenite affects negative regulation of translation (PMID 22829599)
- sodium arsenite inhibits the reaction [[TNF protein co-treated with IFNB1 protein co-treated with IL1B protein] affects positive regulation of interleukin-6 production], in Caco-2 Cells (PMID 17224793)
- sodium arsenite inhibits the reaction [[TNF protein co-treated with IFNB1 protein co-treated with IL1B protein] affects positive regulation of interleukin-8 production], in Caco-2 Cells (PMID 17224793)
- sodium arsenite inhibits the reaction [[TNF protein co-treated with IFNB1 protein co-treated with IL1B protein] affects positive regulation of nitric oxide biosynthetic process], in Caco-2 Cells (PMID 17224793)
- IGF1 protein inhibits the reaction [sodium arsenite affects positive regulation of release of cytochrome c from mitochondria], in Embryonic Structures, Neural Stem Cells, Cell Line (PMID 23219847)
- sodium arsenite affects positive regulation of response to oxidative stress (PMID 15085064)
- sodium arsenite results in increased positive regulation of response to oxidative stress (PMID 28241074)
- [sodium arsenite co-treated with Ionophores co-treated with Arachidonic Acid] affects positive regulation of stress-activated MAPK cascade, in B-Lymphocytes, Cell Line (PMID 11698504)
- sodium arsenite inhibits the reaction [[TNF protein co-treated with IFNB1 protein co-treated with IL1B protein] affects regulation of membrane permeability], in Caco-2 Cells (PMID 17224793)
- sodium arsenite affects response to chemical (PMID 11698504)
- sodium arsenite affects response to heat (PMID 15453632, 7743356)
- sodium arsenite affects response to oxidative stress (PMID 23283970, 9837857)
- SB 203580 inhibits the reaction [sodium arsenite affects response to stress], in B-Lymphocytes, Cell Line (PMID 11698504)
- sodium arsenite affects response to stress (PMID 9873045)
